Automatic matches of the figure's words to Homo sapiens gene names (unchecked): RAF1, NFKB1, PRKAR1A, PRKAR1B, PRKAR2A, PRKAR2B, PRKACA, PRKACB, PRKACG, GSK3A, APP, SUCLA2, MAPT, CASP1, CASP2, CASP4, CASP5, CASP6, CASP8, CASP9, CASP10, CASP12, CASP14, CASP3, CASP7, APOE

Caption: Caffeine neuroprotective mechanisms. (1) Aβ theory contains two routes. Firstly, caffeine stimulates PKA activity that decreases the hyperactive form of c-Raf-1. This abnormal c-Raf-1 form supports AD progression by activating the NF-κB pathway and β-secretase expression. Secondly, caffeine lowers the GSK-3α dysregulation which increases PS1 mutation and γ-secretase expression. (2) Tau protein theory relates to the caffeine deactivating GSK-3β expression which can also be triggered by Aβ that expedites tau hyperphosphorylation and neurofibrillary tangle formation inside neurons. (3) Oxidative stress theory shows that caffeine inhibits ROS formation which can be promoted by Aβ. ROS can impair the mitochondrial electron transport system, further triggering caspase and neuronal apoptosis. (4) ApoE4 theory shows that caffeine can decrease high plasma and astrocyte cholesterol levels induced by high ApoE4 levels and reduce BBB disruptions by hypercholesterolemia (1Adapted from “Pathology of Alzheimer's Disease”, by BioRender.com (2021). Retrieved fromhttps://app.biorender.com/biorender-templates/t-5d8baeb4f7e1a5007dd46b18-pathology-of-alzheimers-disease/).
Paper: The Neuroprotective Effects of Moderate and Regular Caffeine Consumption in Alzheimer's Disease. Xiangyu Zhou, et al. Oxid Med Cell Longev. 2021;2021:5568011. PMC8384510, F1
Pathway figure: Neuroprotective Effects of Moderate and Regular Caffeine Consumption in Alzheimer's Disease
